Proposed biosynthetic pathway of hypothemycin (4)
Recent progress regarding the bioactivities, biosynthesis and synthesis of naturally occurring resorcinolic macrolides. Jing Xu, et al. Acta Pharmacol Sin. 2014 Mar;35(3):316-330. PMC4647893, F2
